# DHX58
Organism: Homo sapiens
Identifier: Q96C10
Protein name: ATP-dependent RNA helicase DHX58

Regulation collected from pathway and interaction resources:
1. Binding partners, no direction known: AP2B1 [HPRD, SPIKE; PMID 16189514]; APP [HINT, InnateDB; PMID 21244100, 21832049]

Intercellular roles and location: intracellular, receptor